Pathway: CTP biosynthesis via salvage pathway
Organism: Macaca fascicularis (Crab-eating macaque) (Cynomolgus monkey)

Class: Pyrimidine metabolism

Sub-pathway: CTP from cytidine
Step 1 of 3: Uridine-cytidine kinase 1, gene UCK1, UniProt Q4R4K2, EC 2.7.1.48
  uridine + ATP = UMP + ADP + H(+) [RHEA:16825]
  cytidine + ATP = CMP + ADP + H(+) [RHEA:24674]
  Evidence for the pathway: by similarity
